Organism: Shigella boydii serotype 4 (strain Sb227)

Sub-pathway: 3-deoxy-D-manno-octulosonate from D-ribulose 5-phosphate
Step 2 of 3: 2-dehydro-3-deoxyphosphooctonate aldolase, gene kdsA (SBO_1852), UniProt Q31ZQ8, EC 2.5.1.55
  D-arabinose 5-phosphate + phosphoenolpyruvate + H2O = 3-deoxy-alpha-D-manno-2-octulosonate-8-phosphate + phosphate [RHEA:14053]
  Location: Cytoplasm
  Evidence for the pathway: by sequence model

Pathway: 3-deoxy-D-manno-octulosonate biosynthesis (carbohydrate biosynthesis) in Shigella boydii serotype 4 (strain Sb227).
